Relations of Homo sapiens WDR75 in Comparative Toxicogenomics Database, through Pathway Commons
Gene-to-gene relations here were derived automatically, often by joining two papers through a shared chemical. They need not mean that one gene acts on the other.

WDR75 has its state changed by AQP7 [PMID 11972053, 32406909]; AQP9 [PMID 11972053, 19341753, 32406909]; AS3MT [PMID 28537708, 32406909]; CTSL [PMID 23968587, 32406909]; GSTO1 [PMID 16930657, 32406909]; PNP [PMID 12928150, 19248796, 32406909]; SLCO1B1 [PMID 16479312, 32406909].
WDR75 is affected by 17beta-estradiol [PMID 31614463]; CGP 52608 [PMID 28238834]; FR900359 [PMID 37730182]; Resveratrol [PMID 23557933]; acrolein [PMID 32699268]; aflatoxin B1 [PMID 22100608]; all-trans-retinoic acid [PMID 33167477]; alpha phellandrene [PMID 25075043]; alpha-pinene [PMID 32699268]; arsenite(3-) [PMID 32406909]; benzo[a]pyrene diol epoxide I [PMID 26238291]; butanal [PMID 30002397]; cyclosporin A [PMID 25562108]; dicrotophos [PMID 28302478]; doxorubicin [PMID 29803840]; heptanal [PMID 30002397]; hexanal [PMID 30002397]; ivermectin [PMID 32959892]; nonanal [PMID 30002397]; octanal [PMID 30002397]; ozone [PMID 32699268]; pentanal [PMID 30002397]; propanal [PMID 30002397]; ribonucleotide; valproic acid [PMID 23179753, 27188386].
WDR75 is affected by volatile organic compound [PMID 32699268].
WDR75 is in a complex with G3BP1; RORA.